Acaa1a: innate immunity interactions
Curated in InnateDB. Organism: Mus musculus.

Stat4 interacts with Acaa1a (transcriptional regulation; Acaa1a dna). chromatin immunoprecipitation array, CD4-positive helper T cell, PMID 19710469